5-bromo-tryptophanase
KEGG ortholog K29229
Symbol: aetE
EC: 4.1.99.-

## Reactions catalysed
* 5-Bromo-L-tryptophan + H2O <=> 5-Bromoindole + Pyruvate + Ammonia (R13745)

## Pathways
* Biosynthesis of various other secondary metabolites (map00997)
* Metabolic pathways (map01100)
* Biosynthesis of secondary metabolites (map01110)

## Modules
* Aetokthonotoxin biosynthesis, tryptophan => aetokthonotoxin (M01073)

## Cross-references
* COG: COG3033

## References
* Breinlinger S et al. Hunting the eagle killer: A cyanobacterial neurotoxin causes vacuolar myelinopathy. Science 371:371/6536/eaax9050 (2021) doi:10.1126/science.aax9050
* Adak S et al. From Tryptophan to Toxin: Nature's Convergent Biosynthetic Strategy to Aetokthonotoxin. J Am Chem Soc 144:2861-2866 (2022) doi:10.1021/jacs.1c12778
